Relations of Homo sapiens ERMP1 in Comparative Toxicogenomics Database, through Pathway Commons
This database curates links between chemicals and genes. Its gene-to-gene pairs are inferred by rule, often only because both genes are linked to the same chemical, so the cited papers may not show a direct effect.

ERMP1 has its expression controlled by NOG [PMID 27188386].
ERMP1 has its state changed by AQP7 [PMID 11972053, 32406909]; AQP9 [PMID 11972053, 19341753, 32406909]; AS3MT [PMID 28537708, 32406909]; CTSL [PMID 23968587, 32406909]; GSTO1 [PMID 16930657, 32406909]; PNP [PMID 12928150, 19248796, 32406909]; SLCO1B1 [PMID 16479312, 32406909].
ERMP1 is affected by 2,3,7,8-tetrachlorodibenzodioxine [PMID 20106945, 21570461, 21632981, 22574217, 33387578]; 5-aza-2'-deoxycytidine [PMID 23300844]; Arsenic [PMID 18414638]; FR900359 [PMID 37730182]; N(alpha)-methyl-L-tryptophan [PMID 31054353]; all-trans-retinoic acid [PMID 16249480, 16788091]; aristolochic acid A [PMID 33212167]; arsenite(3-) [PMID 32406909]; atrazine [PMID 22378314]; benzo[a]pyrene [PMID 32717239]; cadmium atom [PMID 35301059]; calcitriol [PMID 16002434, 26485663]; cisplatin [PMID 23300844]; copper(II) sulfate [PMID 19549813]; cyclosporin A [PMID 20106945, 25562108, 27989131]; diuron [PMID 35967413]; dorsomorphin [PMID 27188386]; ivermectin [PMID 32959892]; methotrexate [PMID 24449571]; methyl methanesulfonate [PMID 23649840]; methylmercury chloride [PMID 23179753, 27188386]; perfluorohexanesulfonic acid [PMID 25812627]; perfluorononanoic acid [PMID 25812627]; perfluorooctane-1-sulfonic acid [PMID 25812627]; perfluorooctanoic acid [PMID 25812627, 26879310].
ERMP1 is affected by potassium chromate [PMID 22714537]; ribonucleotide; silicon dioxide [PMID 25895662]; sunitinib [PMID 31533062]; trichostatin A [PMID 24935251, 26272509, 27188386]; ursodeoxycholic acid [PMID 18422935]; valproic acid [PMID 19101580, 23179753, 24383497, 25979313, 26272509, 27188386].
ERMP1 is in a complex with G3BP1.